Mat2a (MGI:MGI:2443731)
GO-CAM causal activity model. Organism: Mus musculus.

Annotated activities:
- Mat2a has methionine adenosyltransferase activity [direct assay: PMID 12023972]
- Mat2a acts causally upstream of or within S-adenosylmethionine biosynthetic process [direct assay: PMID 12023972]
- Mat2a acts causally upstream of or within cellular response to leukemia inhibitory factor [expression pattern: PMID 20439489]